NDUFB1 (Homo sapiens): relations recorded in Comparative Toxicogenomics Database
This database curates links between chemicals and genes. Its gene-to-gene pairs are inferred by rule, often only because both genes are linked to the same chemical, so the cited papers may not show a direct effect.

NDUFB1 has its expression controlled by INS [PMID 28628672]; NOG [PMID 27188386].
NDUFB1 has its state changed by AQP7 [PMID 11972053, 32406909]; AQP9 [PMID 11972053, 19341753, 32406909]; AS3MT [PMID 28537708, 32406909]; CTSL [PMID 23968587, 32406909]; GSTO1 [PMID 16930657, 32406909]; PNP [PMID 12928150, 19248796, 32406909]; SLCO1B1 [PMID 16479312, 32406909].
NDUFB1 is affected by 3-isobutyl-1-methyl-7H-xanthine [PMID 28628672]; 5-methyl-4-oxido-2-pyrazin-4-iumcarboxylic acid [PMID 25352640]; CGP 52608 [PMID 28238834]; Resveratrol [PMID 23557933]; Selenium [PMID 19244175]; all-trans-retinoic acid [PMID 33167477]; aristolochic acid A [PMID 33212167]; arsenite(3-) [PMID 32406909]; atrazine [PMID 22378314]; benzo[a]pyrene [PMID 33278487]; bisphenol A [PMID 30903817, 37567409]; bisphenol F [PMID 28628672]; cadmium atom [PMID 35301059]; cisplatin [PMID 27594783]; cobalt dichloride [PMID 19376846]; copper(II) sulfate [PMID 19549813]; cyclosporin A [PMID 20106945, 25562108]; dexamethasone [PMID 28628672]; dicrotophos [PMID 28302478]; diuron [PMID 35967413]; dorsomorphin [PMID 27188386]; entinostat [PMID 26272509, 27188386]; gallic acid [PMID 34408198]; genistein [PMID 18847459]; hydralazine [PMID 17183730].
NDUFB1 is affected by indometacin [PMID 28628672]; ivermectin [PMID 32959892]; lipopolysaccharide [PMID 31059760]; menadione [PMID 20044591]; mercury dibromide [PMID 26272509, 27188386]; methylmercury chloride [PMID 28001369, 34089799]; ozone [PMID 35430440]; p-chloromercuribenzoic acid [PMID 26272509, 27188386]; panobinostat [PMID 26272509, 27188386]; paracetamol [PMID 25704631, 26690555, 29067470, 31059760]; perfluorononanoic acid [PMID 32588087]; perfluorooctanoic acid [PMID 26879310]; phenylmercury acetate [PMID 26272509, 27188386]; rotenone [PMID 18191903]; sodium arsenite [PMID 34032870]; sunitinib [PMID 31533062]; urethane [PMID 28818685]; valproic acid [PMID 17183730].
NDUFB1 is in a complex with G3BP1; RORA.